Gamma-aminobutyric acid type B receptor
Homo sapiens, CORUM

The principal inhibitory neurotransmitter GABA (gamma-aminobutyric acid) exerts its effects through two ligand-gated channels, GABA(A) and GABA(C) receptors, and a third receptor, GABA(B) , which acts through G proteins to regulate potassium and calcium channels. Immunoprecipitation experiments indicate that the two polypeptides associate with each other (PMID: 9872315). The GABA(B) receptor is an obligate heterodimer (PMID: 33192330).

Synonyms: GABABR1-GABABR2 complex; GABBR1-GABBR2 complex
Functions: G protein-coupled receptor signaling pathway; gamma-aminobutyric acid signaling pathway
Disease: The GABA(B) receptor plays a major role in regulating neurotransmission, which makes it a potentially important therapeutic target, particularly in the treatment of pain, epilepsy, spasticity and psychiatric illness (PMID: 10498952).
Drugs: Baclofen, a clinically available GABA-B receptor agonist, produces nonopioid analgesia in multiple models of pain (PMID: 39130904). Phenibut is a psychoactive drug with GABA-B agonism (PMID: 35442585). Sodium oxybate is a GABA-B receptor agonist used to treat the sleep disorder narcolepsy (PMID: 22851803).
Cell line: HEK293 cells
Purification: coimmunoprecipitation
Reference: PMID 9872315

Subunits (2):
- GABBR2 (gamma-aminobutyric acid type B receptor subunit 2): Gamma-aminobutyric acid type B receptor subunit 2
- GABBR1 (gamma-aminobutyric acid type B receptor subunit 1): Gamma-aminobutyric acid type B receptor subunit 1
